# TPP regulon

Organism: Desulfovibrio desulfuricans G20
Source: RegPrecise 3
Regulator type: RNA regulatory element
Size: 5 genes in 1 operons
Method: comparative genomics reconstruction; positions are relative to the first gene's start codon

Regulated operons:
Operon thiS-thiG-thiH-thiF-thiE
  Element: CAAACAGCTAGGGGT... at -409 (score 74.4); GCCAGTGCTGGGGGG... at -248 (score 66.7)
  thiS (Dde_1554): Sulfur carrier protein ThiS
  thiG (Dde_1555): Thiazole synthase
  thiH (Dde_1556): 2-iminoacetate synthase (EC 1.3.99.n2)
  thiF (Dde_1557): Sulfur carrier protein adenylyltransferase ThiF
  thiE (Dde_1558): Thiamin-phosphate pyrophosphorylase (EC 2.5.1.3)

Biological process: Thiamine biosynthesis
Effector: Thiamine pyrophosphate
Regulator family: RF00059
Regulog: TPP - Desulfovibrionales
